S-sulfo-L-cysteine synthase (3-phospho-L-serine-dependent)
KEGG ortholog K22847
Symbol: cysK2
EC: 2.8.5.1

Reactions catalysed
O-Phospho-L-serine + Thiosulfate <=> S-Sulfo-L-cysteine + Orthophosphate (R12092)

Pathways
Cysteine and methionine metabolism (map00270)
Metabolic pathways (map01100)

Functional classification
Enzymes > 2. Transferases > 2.8  Transferring sulfur-containing groups > 2.8.5  Thiosulfotransferases > 2.8.5.1  S-sulfo-L-cysteine synthase (3-phospho-L-serine-dependent)

Genes in model organisms
Mycobacterium tuberculosis H37Rv: cysK2

Cross-references
COG: COG0031

References
Steiner EM et al. CysK2 from Mycobacterium tuberculosis is an O-phospho-L-serine-dependent S-sulfocysteine synthase. J Bacteriol 196:3410-20 (2014) PMID:25022854
